Pathway: thiamine diphosphate biosynthesis
Organism: Treponema pallidum (strain DSM 117211 / Nichols)

Class: Cofactor biosynthesis

Member: Probable tRNA sulfurtransferase, gene thiI (TP_0559), UniProt O83570, EC 2.8.1.4
  [ThiI sulfur-carrier protein]-S-sulfanyl-L-cysteine + a uridine in tRNA + 2 reduced [2Fe-2S]-[ferredoxin] + ATP + H(+) = [ThiI sulfur-carrier protein]-L-cysteine + a 4-thiouridine in tRNA + 2 oxidized [2Fe-2S]-[ferredoxin] + AMP + diphosphate [RHEA:24176]
  [ThiS sulfur-carrier protein]-C-terminal Gly-Gly-AMP + S-sulfanyl-L-cysteinyl-[cysteine desulfurase] + AH2 = [ThiS sulfur-carrier protein]-C-terminal-Gly-aminoethanethioate + L-cysteinyl-[cysteine desulfurase] + A + AMP + 2 H(+) [RHEA:43340]
  Location: Cytoplasm
  Evidence for the pathway: by sequence model
